# MsmR regulon

Organism: Bacillus amyloliquefaciens FZB42
Source: RegPrecise 3
Regulator type: Transcription factor
Regulation mode: repressor
Size: 5 genes in 1 operons
Method: comparative genomics reconstruction; positions are relative to the first gene's start codon

Regulated operons:
Operon msmR-msmE-msmF-msmG-melA
  Site: TGTTGAAAACGCTTACTCTC at -93 (score 5.4)
  msmR (RBAM_027180): Transcriptional regulator of alpha-galactoside utilization, LacI family
  msmE (RBAM_027190): Multiple sugar ABC transporter, stachyose-binding protein
  msmF (RBAM_027200): Multiple sugar ABC transporter, membrane-spanning permease protein MsmF
  msmG (RBAM_027210): Multiple sugar ABC transporter, membrane-spanning permease protein MsmG
  melA (RBAM_027220): Alpha-galactosidase (EC 3.2.1.22)

Biological process: Alpha-galactosides utilization
Effector: Alpha-galactosides
Regulator family: LacI
Regulator locus tag: RBAM_027180
Regulog: MsmR - Bacillales
